This is a cluster-based subsystem. It describes 8 genes that tend to co-occur together.
One of these genes is thought to be a membrane bound gene implicated in colicin V (or bacteriocin)
production. A paper in J. Bact (1991, pp 7018-7020) implicated another gene (which we have called
tRNA pseudouridine synthase A (EC 4.2.1.70)) in colicin production.

These are the curators' notes on the SEED subsystem Colicin V and Bacteriocin Production Cluster.